EC 2.3.2.18: N-acetylmuramoyl-L-alanyl-D-glutamyl-L-lysyl-(N(6)-triglycine)-D-alanyl-D-alanine-diphosphoundecaprenyl-N-acetylglucosamine:glycine glycyltransferase

Reaction catalysed:
- MurNAc-L-Ala-D-isoglutaminyl-L-Lys-(N(6)-tri-Gly)-D-Ala-D-Ala-diphospho-di-trans,octa-cis-undecaprenyl-GlcNAc + 2 glycyl-tRNA(Gly) = MurNAc-L-Ala-D-isoglutaminyl-L-Lys-(N(6)-penta-Gly)-D-Ala-D-Ala-diphospho-di-trans,octa-cis-undecaprenyl-GlcNAc + 2 tRNA(Gly) + 2 H(+)
Comments:
- This Staphylococcus aureus enzyme catalyzes the successive transfer of two glycine moieties from charged tRNAs to MurNAc-L-Ala-D-isoglutaminyl-L-Lys-(N(6)-tri-Gly)-D-Ala-D-Ala-diphospho-ditrans,octacis-undecaprenyl-GlcNAc, attaching them to the three glycine molecules that were previously attached to the N(6) of the L-lysine at position 3 of the pentapeptide by EC 2.3.2.16 (FemX) and EC 2.3.2.17 (FemA).
- This is the last step in the synthesis of the pentaglycine interpeptide bridge that is used in this organism for the cross-linking of different glycan strands to each other.
Class: Transferases (EC 2.-.-.-) > Acyltransferases (EC 2.3.-.-) > Aminoacyltransferases (EC 2.3.2.-)
Rhea reactions: MurNAc-L-Ala-D-isoglutaminyl-L-Lys-(N(6)-tri-Gly)-D-Ala-D-Ala-diphospho-di-trans,octa-cis-undecaprenyl-GlcNAc + 2 glycyl-tRNA(Gly) = MurNAc-L-Ala-D-isoglutaminyl-L-Lys-(N(6)-penta-Gly)-D-Ala-D-Ala-diphospho-di-trans,octa-cis-undecaprenyl-GlcNAc + 2 tRNA(Gly) + 2 H(+) (RHEA:30443)

Swiss-Prot proteins (12 in 12 organisms):
- Staphylococcus aureus: femB (P0A0A8)
- Staphylococcus aureus (strain COL): femB (Q5HG44)
- Staphylococcus aureus (strain MRSA252): femB (Q6GH30)
- Staphylococcus aureus (strain MSSA476): femB (Q6G9I4)
- Staphylococcus aureus (strain MW2): femB (Q8NWU0)
- Staphylococcus aureus (strain Mu50 / ATCC 700699): femB (P0A0A6)
- Staphylococcus aureus (strain N315): femB (P0A0A7)
- Staphylococcus aureus (strain NCTC 8325 / PS 47): femB (Q2FYR1)
- Staphylococcus aureus (strain bovine RF122 / ET3-1): femB (Q2YXZ4)
- Staphylococcus epidermidis: femB (P95735)
- Staphylococcus epidermidis (strain ATCC 12228 / FDA PCI 1200): femB (Q8CPA8)
- Staphylococcus epidermidis (strain ATCC 35984 / DSM 28319 / BCRC 17069 / CCUG 31568 / BM 3577 / RP62A): femB (Q5HPG5)
